Organism: Bacillus cereus (strain ZK / E33L)

Sub-pathway: 1,4-dihydroxy-2-naphthoate from chorismate
Step 2 of 7: 2-succinyl-5-enolpyruvyl-6-hydroxy-3-cyclohexene-1-carboxylate synthase, gene menD (BCE33L4610), UniProt Q632I2, EC 2.2.1.9
  isochorismate + 2-oxoglutarate + H(+) = 5-enolpyruvoyl-6-hydroxy-2-succinyl-cyclohex-3-ene-1-carboxylate + CO2 [RHEA:25593]
  Cofactors: Mg(2+), Mn(2+), thiamine diphosphate
  Function: Catalyzes the thiamine diphosphate-dependent decarboxylation of 2-oxoglutarate and the subsequent addition of the resulting succinic semialdehyde-thiamine pyrophosphate anion to isochorismate to yield 2-succinyl-5-enolpyruvyl-6-hydroxy-3-cyclohexene-1-carboxylate (SEPHCHC).
  Evidence for the pathway: by sequence model
Step 5 of 7: 2-succinylbenzoate--CoA ligase, gene menE (BCE33L4607), UniProt Q632I5, EC 6.2.1.26
  2-succinylbenzoate + ATP + CoA = 2-succinylbenzoyl-CoA + AMP + diphosphate [RHEA:17009]
  Function: Converts 2-succinylbenzoate (OSB) to 2-succinylbenzoyl-CoA (OSB-CoA).
  Evidence for the pathway: by sequence model

Pathway: 1,4-dihydroxy-2-naphthoate biosynthesis (quinol/quinone metabolism) in Bacillus cereus (strain ZK / E33L).
